Possible Homo sapiens genes, matched automatically to the figure's text: PVALB, POMC, CCK, MMUT, B3GALT6, LAMB2, NID2, B3GAT3, NDST1, COL4A2, HSPG2, COL12A1, NID1, PRELP, COL6A1, BGN, GLCE, EXTL1, COL6A2, MFAP4, FMOD, FBLN5, CNN1, TGM2, EN1, COX6A1, ACTA2, F2, VIM, ENO3, ATP2A1, MYBPC2, TNNT3, CKM, TNNI1, MYOZ1, MYL1, TNNI2, MYH11, UQCR11, DPP4, TPM2, ACTC1, MYLK, CAV1, CAVIN2, CNN2, CAVIN1, DYSF, MYH8, C1QA, CD200R1, FLOT2, C1QC, CD47, CD36, CD81
Possible Mus musculus genes, matched automatically to the figure's text: Pvalb, Gh, Pomc, Cck, Mmut, B3galt6, Lamb2, Nid2, B3gat3, Ndst1, Col4a2, Hspg2, Col12a1, Nid1, Prelp, Col6a1, Bgn, Glce, Extl1, Col6a2, Mfap4, Fmod, Fbln5, Cnn1, Tgm2, En1, Cox6a1, Acta2, F2, Vim, Eno3, Atp2a1, Mybpc2, Tnnt3, Ckm, Tnni1, Myoz1, Myl1, Tnni2, Myh11, Uqcr11, Dpp4, Tpm2, Actc1, Mylk, Cav1, Cavin2, Cnn2, Cavin1, Dysf, Myh8, C1qa, Cd200r1, Flot2, C1qc, Cd47, Cd36, Cd81, Lyz2

Caption: The STRING database was used for network analysis of the hTau vs WT, hTau/PKO vs hTau, and hTau/ParkinW402A vs hTau DEPs. The k-means clustering method was used under a high confidence interaction score (min. Interaction score = 0.7). (A) Network representation for the top upregulated and downregulated cluster of proteins in the hTau vs WT comparison. (B) Network representation for the top upregulated and downregulated cluster of proteins in the hTau/PKO vs hTau comparison. (C) Network representation for the top upregulated and downregulated cluster of proteins in the hTau/ParkinW402A vs hTau comparison. n = 5 mice per group. The Gene Ontology Biological Process (GO BP), KEGG, and Reactome databases were used to identify changed pathways
Paper: The absence of Parkin in hTau mice leads to synaptic mitochondrial dysfunction, alterations to the synaptic proteome, and increased phosphorylated tau in the Hippocampus. L. Daniel Estrella, et al. Neurobiol Dis. 2025 Oct 15;215(NA). PMC12680073, F6
Pathway figure: Analysis of differentially expressed proteins (DEPs) using STRING
